# Phenylethanolamine N-methyltransferase (Uncharacterized protein, LOC100332609, UniProt A0A2R8RMC7)

Organism: not recorded

## Reactions catalysed
S-Adenosylmethionine + Norepinephrine => S-Adenosylhomocysteine + Epinephrine